Class: G protein-coupled receptor

Members:
α1A-adrenoceptor: ADRA1A (adrenoceptor alpha 1A)
α1B-adrenoceptor: ADRA1B (adrenoceptor alpha 1B)
α1D-adrenoceptor: ADRA1D (adrenoceptor alpha 1D)
α2A-adrenoceptor: ADRA2A (adrenoceptor alpha 2A)
α2B-adrenoceptor: ADRA2B (adrenoceptor alpha 2B)
α2C-adrenoceptor: ADRA2C (adrenoceptor alpha 2C)
β1-adrenoceptor: ADRB1 (adrenoceptor beta 1)
β2-adrenoceptor: ADRB2 (adrenoceptor beta 2)
β3-adrenoceptor: ADRB3 (adrenoceptor beta 3)

Target family: Adrenoceptors